MNXR200149: reaction in the MetaNetX namespace

Reaction: (E,E)-piperate + ATP + CoA = ADP + (E,E)-piperoyl-CoA + phosphate
Mass and charge balanced.
Compounds:
- (E,E)-piperate (MNXM31473; chebi:192831), C12H9O4, charge -1, SMILES O=C([O-])/C=C/C=C/C1=CC=C2OCOC2=C1
- ATP (MNXM3; chebi:30616), C10H12N5O13P3, charge -4, SMILES NC1=NC=NC2=C1N=CN2[C@@H]1O[C@H](COP(=O)([O-])OP(=O)([O-])OP(=O)([O-])[O-])[C@@H](O)[C@H]1O
- CoA (MNXM727276; chebi:57287), C21H32N7O16P3S, charge -4, SMILES CC(C)(COP(=O)([O-])OP(=O)([O-])OC[C@H]1O[C@@H](N2C=NC3=C2N=CN=C3N)[C@H](O)[C@@H]1OP(=O)([O-])[O-])[C@@H](O)C(=O)NCCC(=O)NCCS
- ADP (MNXM40333; chebi:456216), C10H12N5O10P2, charge -3, SMILES NC1=NC=NC2=C1N=CN2[C@@H]1O[C@H](COP(=O)([O-])OP(=O)([O-])[O-])[C@@H](O)[C@H]1O
- (E,E)-piperoyl-CoA (MNXM4193; chebi:57325), C33H40N7O19P3S, charge -4, SMILES CC(C)(COP(=O)([O-])OP(=O)([O-])OC[C@H]1O[C@@H](N2C=NC3=C2N=CN=C3N)[C@H](O)[C@@H]1OP(=O)([O-])[O-])[C@@H](O)C(=O)NCCC(=O)NCCSC(=O)/C=C/C=C/C1=CC2=C(C=C1)OCO2
- phosphate (MNXM9; chebi:43474), HO4P, charge -2, SMILES [H]OP(=O)([O-])[O-]
EC numbers: 6.2.1

The same reaction in each source database:
- MetaCyc RXN-23595: (E,E)-piperate + coenzyme A + ATP => (E,E)-piperoyl-CoA + ADP + phosphate
